Caption: The ontology features a concept for drugs or small chemical molecules and another for drug synthesis and formulation. Further, a drug is known to target a specific molecule: protein, RNA, or DNA. A drug’s target is biologically active in the context of a pathway, cellular component, cell, and tissue. The drug is typically tested using an animal model for a specific human phenotype, usually a disease. A patient or human with the disease phenotype has a set of symptoms/signs, some of which can be unrelated to the disease. Drugs treat patients, but can cause adverse reactions. Finally, we link the patient’s drug response to the genetic variation in her genome and environmental factors encountered. These concepts are linked with directed or undirected relations, such as encodes (DNA encodes RNA), interacts with (drug-drug interactions), is part of (a cell is part of a tissue), affects (environmental factor affects genetic variation), and several others. We illustrate our ontology with the drug amantadine, which acts as a prophylactic agent against several RNA virus-induced influenzas that afflict the respiratory system and result in coughing and sneezing. Amantadine can cause a skin rash as a side effect.
Paper: Novel opportunities for computational biology and sociology in drug discovery. Lixia Yao, et al. Trends Biotechnol. ;27(9):531-540. PMC2761076, F2
Pathway figure: Novel opportunities for computational biology and sociology in drug discovery
